RPL34-DT (Homo sapiens): relations recorded in Comparative Toxicogenomics Database

RPL34-DT is affected by 17beta-estradiol [PMID 31614463]; S-(1,2-dichlorovinyl)-L-cysteine [PMID 35811015]; benzo[e]pyrene [PMID 30157460]; folic acid [PMID 21867686]; methapyrilene [PMID 30157460]; permethrin [PMID 37047231]; propofol [PMID 35238236]; sodium arsenite [PMID 29319823].